MNXR113310: (3S)-2,3-epoxy-2,3-dihydrosqualene mutase (cyclizing, marneral-forming)

Reaction: marneral = (S)-2,3-epoxysqualene
Mass and charge balanced.
Compounds:
- marneral (MNXM5216; chebi:63465), C30H50O, charge 0, SMILES CC(C)=CCC/C(C)=C/CC/C(C)=C/CC[C@]1(C)[C@H](C)CCC(=C(C)C)[C@H]1CCC=O
- (S)-2,3-epoxysqualene (MNXM727928; chebi:15441), C30H50O, charge 0, SMILES CC(C)=CCC/C(C)=C/CC/C(C)=C/CC/C=C(\C)CC/C=C(\C)CC[C@@H]1OC1(C)C
EC numbers: 5.4.99.53 (marneral synthase)

The same reaction in each source database:
- KEGG R09913 ((3S)-2,3-epoxy-2,3-dihydrosqualene mutase (cyclizing, marneral-forming)): (S)-2,3-Epoxysqualene <=> Marneral
- MetaCyc RXN-9664: (3S)-2,3-epoxy-2,3-dihydrosqualene => marneral
- Rhea 31875: (S)-2,3-epoxysqualene = marneral
- ModelSEED rxn16751 ((3S)-2,3-epoxy-2,3-dihydrosqualene mutase (cyclizing, marneral-forming); R09913; marneral synthase): Squalene 2,3-oxide = Marneral
